LPS lipid A biosynthesis in Chlamydia trachomatis serovar L2 (strain ATCC VR-902B / DSM 19102 / 434/Bu)

Class: Bacterial outer membrane biogenesis

Member: UDP-3-O-acylglucosamine N-acyltransferase, gene lpxD (CTL0495), UniProt B0B7F9, EC 2.3.1.191
  a UDP-3-O-[(3R)-3-hydroxyacyl]-alpha-D-glucosamine + a (3R)-hydroxyacyl-[ACP] = a UDP-2-N,3-O-bis[(3R)-3-hydroxyacyl]-alpha-D-glucosamine + holo-[ACP] + H(+) [RHEA:53836]
  Evidence for the pathway: by sequence model
